Reaction: Pinolenyl-coa (MNXM145692) + 1-octadecanoyl-sn-glycero-3-phosphoethanolamine (MNXM722840) = Phosphatidylethanolamine (18:0/18:3(5Z,9Z,12Z)) (MNXM145916) + CoA (MNXM727276)
Not balanced or not checked.

The same reaction in each source database:
- BiGG: Coenzyme A + Phosphatidylethanolamine (18:0/18:3(5Z,9Z,12Z)) = 1-Acyl-sn-glycero-3-phosphoethanolamine (n-C18:0) + Pinolenyl-coa

Names: 1-acylglycerophosphoethanolamine O-acyltransferase (18:0/18:3(5Z,12Z,15Z))

Source identifiers: BiGG 1AGPEAT1801835Z9Z12Z
MetaNetX MNXR142614
